Pathway: Amine and polyamine degradation
Organism: Phlegmariurus tetrastichus (Tropical firmoss) (Lycopodium tetrastichum)

Class: Amine and polyamine degradation

Member: Copper amine oxidase 1, gene CAO1, UniProt A0A8F1SZL3, EC 1.4.3.-
  cadaverine + O2 + H2O => 5-aminopentanal + H2O2 + NH4(+) [RHEA:69132] PMID:34112718, PMID:37938780
  Cofactors: Cu cation, L-topaquinone residue
  Location: Peroxisome
  Function: Oxidoreductase involved in early steps of the biosynthesis of quinolizidine (e.g. huperzines A and B, lycodine and lycopodine) and piperidine (e.g. pelletierine) natural products, acting as toxic repellents against herbivorous predators and used as memory and concentration enhancer, being inhibitors of the human acetylcholinesterase; pelletierine is a powerful vermifuge, particularly against tapeworms (PubMed:34112718, PubMed:37938780). Catalyzes the conversion of cadaverine to 5-aminopentanal, a precursor of the piperidine alkaloid via a spontaneous reaction, in Lycopodiaceae (PubMed:34112718, PubMed:37938780).
  Evidence for the pathway: experimental (PMID:34112718, PMID:37938780)
Member: Copper amine oxidase 2, gene CAO2, UniProt A0A8F1SZL0, EC 1.4.3.-
  cadaverine + O2 + H2O => 5-aminopentanal + H2O2 + NH4(+) [RHEA:69132] PMID:34112718
  Cofactors: Cu cation, L-topaquinone residue
  Location: Peroxisome
  Function: Oxidoreductase involved in early steps of the biosynthesis of quinolizidine (e.g. huperzines A and B, lycodine and lycopodine) and piperidine (e.g. pelletierine) natural products, acting as toxic repellents against herbivorous predators and used as memory and concentration enhancer, being inhibitors of the human acetylcholinesterase; pelletierine is a powerful vermifuge, particularly against tapeworms (PubMed:34112718). Catalyzes the conversion of cadaverine to 5-aminopentanal, a precursor of the piperidine alkaloid via a spontaneous reaction, in Lycopodiaceae (PubMed:34112718).
  Evidence for the pathway: experimental (PMID:34112718)
